Organism: Pseudomonas aeruginosa PAO1
Source: Abasy Atlas
Method: natural decomposition of the regulatory network into locally independent modules

Genes:
- PA2523
- czcA: resistance-nodulation-cell division (RND) divalent metal cation efflux transporter CzcA
- czcB: resistance-nodulation-cell division (RND) divalent metal cation efflux membrane fusion protein CzcB
- czcC: outer membrane protein CzcC
- lasI: autoinducer synthesis protein LasI
- phzA1: phenazine biosynthesis protein

Regulatory module: Module M20.25: signal transduction
Enriched processes: signal transduction (GO:0007165, q = 4.6e-02); cell division (GO:0051301, q = 1.6e-02)
